Relations of Homo sapiens MIR143 in Comparative Toxicogenomics Database, through Pathway Commons
Gene-to-gene relations here were derived automatically, often by joining two papers through a shared chemical. They need not mean that one gene acts on the other.

MIR143 controls expression of CXCL8 [PMID 23748240]; HIF1A [PMID 23748240]; IGF1R [PMID 23748240]; IRS1 [PMID 23748240]; MMP2 [PMID 26721309]; MMP9 [PMID 26721309].
MIR143 has its expression controlled by TGFB1.
MIR143 is affected by Arsenic [PMID 26721309]; Arsenic Trioxide [PMID 22072212]; Licochalcone B [PMID 33647349]; Resveratrol [PMID 23954321]; SB 203580 [PMID 21712382]; all-trans-retinoic acid [PMID 18941112]; arecoline [PMID 21750350]; chromium(6+) [PMID 23748240, 31152816]; diallyl trisulfide [PMID 23430952]; folic acid [PMID 28752528]; hydrogen peroxide [PMID 26339600]; ozone [PMID 24771714]; paracetamol [PMID 29067470]; rifampicin [PMID 24552687]; sodium arsenite [PMID 24431212, 34032870].